Relations of Homo sapiens S-(hydroxymethyl)glutathione(1-) in Recon X, through Pathway Commons
These relations were computed from reaction records, so a cited paper may support only one of the underlying steps.

S-(hydroxymethyl)glutathione(1-) is produced from S-formylglutathionate(1-) [PMID 18288723]; formaldehyde; glutathionate(1-).
S-(hydroxymethyl)glutathione(1-) is used to produce S-formylglutathionate(1-) [PMID 18288723]; formaldehyde; glutathionate(1-).